Complex: Set/TAF-I beta-TAF-I alpha-PP32 complex
Species: Homo sapiens
Database: CORUM
Description: Set/TAF-Ib, TAF-Ia, and pp32 are subunits of the INHAT (inhibitor of acetyltransferases) complex. INHAT functions by masking the accessibility of lysines of histones to the acetylases. Except for the subtype-specific N-terminus, splice variants Set/TAF-Ib and TAF-Ia are identical. UniProtKB - Q01105 shows isoform 1 as TAF-I alpha and isoform 2 as TAF-I beta.
Functions: histone acetyltransferase activity; chromatin remodeling; regulation of DNA-templated transcription; negative regulation of retinoic acid receptor signaling pathway
Cell line: HeLa nuclear extracts
Purification: coimmunoprecipitation; molecular sieving; ion exchange chromatography
Reference: PMID 11163245

Subunits (2):
- ANP32A (acidic nuclear phosphoprotein 32 family member A): Acidic leucine-rich nuclear phosphoprotein 32 family member A
- SET (SET nuclear proto-oncogene): Protein SET
